MNXR183532: amorpha-4,11-diene 12 monooxygenase

Reaction: (+)-artemisinate (MNXM13415) + 3 Flavin (MNXM729101) + 4 H2O (WATER) = (+)-amorpha-4,11-diene (MNXM3912) + 3 Reduced flavin (MNXM728242) + 3 O2 (MNXM735438)
Not balanced or not checked.
EC numbers: 1.14.14.114 (amorpha-4,11-diene 12 monooxygenase)

The same reaction in each source database:
- ModelSEED rxn40534: 3 O2 + Amorpha-4,11-diene + 3 Reduced flavin = 4 H2O + 4 H+ + 3 Flavin + artemisinate
